PARP4P2 (Homo sapiens): relations recorded in Comparative Toxicogenomics Database

PARP4P2 is affected by Vitamin E [PMID 19244175].